Reaction class: C8x-C8y:*-C1z:C8x+C8y-C8x+C8y
KEGG reaction class RC01590 (atom-type changes at the reaction centre, the different atoms and the matched atoms)

[Substrate-product pairs]
- Vindoline / 3',4'-Anhydrovinblastine

[Reactions]
- Vindoline + Catharanthine <=> 3',4'-Anhydrovinblastine (R05858)

[Pathways]
- Indole alkaloid biosynthesis (rn00901)
- Metabolic pathways (rn01100)
- Biosynthesis of secondary metabolites (rn01110)
